mysm1 (ZFIN:ZDB-GENE-041014-28)
GO-CAM causal activity model. Organism: Danio rerio.

Annotated activities:
- mysm1 acts causally upstream of or within cranial skeletal system development [mutant phenotype: PMID 28450118]